Acyl-alanylglycinyl-SfmB (cpd36274) in ModelSEED biochemistry

formula C20H33N5O11PR3S, charge 0; SMILES *[NH2+][C@@H](COP(=O)([O-])OCC(C)(C)[C@@H](O)C(=O)NCCC(=O)NCCSC(=O)CNC(=O)[C@H](C)NC(*)=O)C(*)=O

Synonyms: an acyl-L-alanyl-glycyl-[SfmB peptidyl-carrier-protein]

MetaCyc Acyl-alanylglycinyl-SfmB

Formed in:
- Acyl-[acyl-carrier protein] + L-alanyl-SfmA + glycyl-SfmB <=> 2 H+ + 2 ACP + Acyl-alanylglycinyl-SfmB (rxn41412)
- Glycine + L-Alanine + H+ + ACP + Fatty-Acids <=> 3 H2O + Acyl-alanylglycinyl-SfmB (rxn45542)
Consumed in:
- 2 NADPH + Acyl-alanylglycinyl-SfmB + 2 3O-4-dimethyl-5-OH-L-tyr-SfmC <=> H2O + 2 NADP + 3 ACP + presaframycin (rxn45101)